Target: SYTL5
Organism: Homo sapiens
Identifier: Q8TDW5
Protein name: Synaptotagmin-like protein 5

Regulation collected from pathway and interaction resources:
- AR (Androgen receptor) regulates transcription of SYTL5 [HTRIdb; PMID 20610535]
- Binding partners, no direction known: CEP70 [HuRI, IntAct; PMID 25416956, 31515488]; RAB27A [HINT, HPRD, HuRI; PMID 12051743, 33961781]; RAB27B [HINT, HuRI, IntAct; PMID 33961781, 25416956, 31515488]

Intercellular roles and location: intracellular